EC 2.2.1.6: acetolactate synthase (BRENDA) (part 2 of 20)
Reaction: 2 pyruvate = 2-acetolactate + CO2

Protein (continued):
- subsp. cremonis; Leuconostoc mesenteroides [Phalip 1995]
- subsp. lactis bv, diacetylactis; Lactococcus lactis [Snoep 1992]
- sulfonylurea-resistant biotypes collected from Nakafurano, Shiwa, Matsuyama, and Yurihonjyo in Japan, isozyme ALS1; sulfonylurea-resistant biotypes collected from Nakafurano, Shiwa, Matsuyama, and Yurihonjyo in Japan, isozyme ALS2; Schoenoplectiella juncoides [Uchino 2007b]
- three isoenzymes AHASI-AHASIII; Arabidopsis thaliana [Duggleby 2008]
- two isozymes; Hordeum vulgare [Yoon 2003b]
- var. dubia and var. major, collected in Daisen, Japan; Lindernia dubia [Uchino 2007a]
- wild-type strain H37Rv, ATCC 27294; Mycobacterium tuberculosis [Sohn 2008]
- A0A0M3TGF7, A0A0M4NDK0 (annual bluegrass; A0A0M3TGF7: Alsb; population of allotetraploid annual bluegrass, POAANR3, selected from golf course turf in Tennessee, USA, two homeologous forms of the ALS gene, ALSa and ALSb; A0A0M4NDK0: Alsa; population of allotetraploid annual bluegrass, POAANR3, selected from golf course turf in Tennessee, USA, two homeologous forms of the ALS gene, ALSa and ALSb); Poa annua [Brosnan 2016]
- A0A0N6ZAZ6, A0A0N6ZBV6 (A0A0N6ZAZ6: cultivar Regalona-Baer; A0A0N6ZBV6: cultivar Regalona-Baer); Chenopodium quinoa [Mestanza 2015]
- A5X300; Oryza sativa Indica Group [Piao 2018]
- ALS (P17597); Arabidopsis thaliana [Wang 2009, Brosnan 2016, Lv 2018, Garcia 2017a, Li 2018, Garcia 2017b, Lonhienne 2018]
- ALS (P17597) (chloroplast enzyme); Arabidopsis thaliana [Shimizu 2008]
- als (Q5M4L0); Streptococcus thermophilus, Streptococcus thermophilus LMG 18311 [Akyol 2015]
- als (Q7DAV2) (als (Q7DAV2): gene als; subsp. lactis biovar. diacetylactis, derived from strain IL594, which is isolated from a starter culture for cheese, gene als); Lactococcus lactis, Lactococcus lactis IL1403 [Zuljan 2014]
- als (Q7X9G4); Papaver rhoeas [Kaloumenos 2009]
- ALS1 (Q6K2E8); Oryza sativa Japonica Group [Buffon 2020, Fang 2020]
- ALS1 (Q6K2E8) (ALS1 (Q6K2E8): var. Kinmaze); Oryza sativa [Kawai 2007]
- ALS1 (Q6K2E8) (var. japonica, strain Taichung 65); Oryza sativa [Okuzaki 2007]
- ALS2 (Q14TG2), ALS1 (Q14TG4) (ALS2 (Q14TG2): ALS2; a sulfonylurea herbicide-resistant population collected from paddy fields in Japan, different accessions, gene ALS2; ALS1 (Q14TG4): ALS1; a sulfonylurea herbicide-resistant population collected from paddy fields in Japan, different accessions, gene ALS1); Schoenoplectiella juncoides [Yamato 2013]
- ALS2 (Q14TG2), ALS1 (Q14TG4) (ALS2 (Q14TG2): a sulfonylurea-resistant biotype, isozyme ALS2; ALS1 (Q14TG4): a sulfonylurea-resistant biotype, isozyme ALS1); Schoenoplectiella juncoides [Uchino 2008]
- alsS (Q04789); Bacillus subtilis, Bacillus subtilis 168, Bacillus subtilis PY79 [Atsumi 2009, Sommer 2015]
- EF_1213 (Q836A5); Enterococcus faecalis [Lee 2013b, Lee 2015]
- G0ZSE6 (catalytic subunit); Pseudomonas sp., Pseudomonas sp. Lm10 [Lang 2011]
- ILV2 (P07342); Saccharomyces cerevisiae [McCourt 2005, He 2007, Lee 2012, Lonhienne 2017b, Lonhienne 2018]
- ILV2 (P07342) (catalytic aubunit); Saccharomyces cerevisiae [Duggleby 2008]
- ilvB (P37251) (large subunit; wild-type strain MR168 and mutant strain JH642, gene ilvB); Bacillus subtilis [Wiegeshoff 2007]
- ilvB (P42463) (P42463, i.e. acetolactate synthase large subunit ilvB); Corynebacterium glutamicum, Corynebacterium glutamicum DSM 20300 [Krause 2010]
- ilvB (Q5S3P7); Streptomyces virginiae [Kopecky 2008]
- ilvB (Q5S3P7), ilvN (Q9RFQ7) (ilvB (Q5S3P7): catalytic subunit ilvB); Streptomyces virginiae [Kyselkova 2010]
- ilvB (Q8RL88), ilvN (Q8RL87) (Q8RL88 i.e. large subunit IlvB, Q8RL87 i.e. small subunit IlvN); Geobacillus stearothermophilus [Porat 2004]
- ilvB1 (P9WG41); Mycobacterium tuberculosis, Mycobacterium tuberculosis H37Rv [Baig 2014]
- ilvB1 (P9WG41) (catalytic subunit); Mycobacterium tuberculosis H37Rv [Choi 2010]
- ilvB1 (P9WG41) (regulatory subunit; ilvB1 (P9WG41): catalytic subunit); Mycobacterium tuberculosis [Choi 2010]
- ilvB1 (P9WG41), ilvH (P9WKJ3) (ilvB1 (P9WG41), ilvH (P9WKJ3): large and small subunit encoded by genes ilvB and ilvN; two subunits encoded by genes ilvB and ilvN); Mycobacterium tuberculosis [Gokhale 2015]
- ilvB1 (P9WG41), ilvH (P9WKJ3) (large and small subunit encoded by genes ilvB and ilvN; two subunits encoded by genes ilvB and ilvN); Mycobacterium tuberculosis H37Rv [Gokhale 2015]
- ilvB2 (O06335), ilvX (O53554), ilvG (P9WG39), ilvB1 (P9WG41) (ilvB2 (O06335): catalytic subunit ilvB2; ilvX (O53554): catalytic subunit ilvX; ilvG (P9WG39): catalytic subunit ilvG; ilvB1 (P9WG41): catalytic subunit ilvB1); Mycobacterium tuberculosis [Singh 2011]
- ILVB2 (Q5VB42), HanXRQr2_Chr06g0276351 (Q5VB44), HanXRQr2_Chr09g0412081 (Q5VB49) (ILVB2 (Q5VB42): isozyme AHAS3; gene ahas3 encoding the AHAS catalytic subunit; HanXRQr2_Chr06g0276351 (Q5VB44): isozyme AHAS2; gene ahas2 encoding the AHAS catalytic subunit; HanXRQr2_Chr09g0412081 (Q5VB49): isozyme AHAS1; gene ahas1 encoding the AHAS catalytic subunit); Helianthus annuus HA89 [Ochogavia 2014]
- ILVB2 (Q5VB42), HanXRQr2_Chr06g0276351 (Q5VB44), HanXRQr2_Chr09g0412081 (Q5VB49) (inbred line HA89; ILVB2 (Q5VB42): isozyme AHAS3; gene ahas3 encoding the AHAS catalytic subunit; HanXRQr2_Chr06g0276351 (Q5VB44): isozyme AHAS2; gene ahas2 encoding the AHAS catalytic subunit; HanXRQr2_Chr09g0412081 (Q5VB49): isozyme AHAS1; gene ahas1 encoding the AHAS catalytic subunit); Helianthus annuus [Ochogavia 2014]
- ilvG (P00892), ilvM (P0ADG1), ilvI (P00893), ilvH (P00894), ilvB (P08142), ilvN (P0ADF8) (ilvG (P00892), ilvM (P0ADG1): large and small subunit of isozyme 2 encoded by genes ilvG and ilvM; isozyme AHAS I, Escherichia coli wild-type does not contain AHAS II as result of a frameshift mutation, leading to a premature stop codon in the centre of the catalytic subunit of gene ilvG, which results into a cryptic form of AHAS II found in strain K-12, normal expression can be restored by gene ilvO mutation; ilvI (P00893), ilvH (P00894): large and small subunit of isozyme 3 encoded by genes ilvI and ilvH; isozyme AHAS I, Escherichia coli wild-type does not contain AHAS II as result of a frameshift mutation, leading to a premature stop codon in the centre of the catalytic subunit of gene ilvG, which results into a cryptic form of AHAS II found in strain K-12, normal expression can be restored by gene ilvO mutation; ilvB (P08142), ilvN (P0ADF8): large and small subunit of isozyme 1 encoded by genes ilvB and ilvN; isozyme AHAS I, Escherichia coli wild-type does not contain AHAS II as result of a frameshift mutation, leading to a premature stop codon in the centre of the catalytic subunit of gene ilvG, which results into a cryptic form of AHAS II found in strain K-12, normal expression can be restored by gene ilvO mutation); Escherichia coli [Gokhale 2015]
- ilvG (P9WG39); Mycobacterium tuberculosis, Mycobacterium tuberculosis H37Rv [Baig 2013]
- ilvG (P9WG39), ilvB1 (P9WG41) (ilvG (P9WG39): catalytic subunit ilvG; ilvB1 (P9WG41): catalytic subunit ilvB1); Mycobacterium tuberculosis H37Rv [Singh 2011]
- ilvI (P45261) (large subunit); Haemophilus influenzae [Choi 2007a]
- ilvN (Q9RFQ7) (small subunit, expression in Escherichia coli); Streptomyces virginiae [Kopecky 1999]
- LOC100274341 (K7TWQ8); Zea mays [Huppatz 1985b]
- LOC121208483 (Q42768); Gossypium hirsutum [Duggleby 2008]
- MGG_01104 (G4NC97), MGG_06868 (G4MMK2) (MGG_01104 (G4NC97), MGG_06868 (G4MMK2): small subunit Moilv6 and large subunit Moilv2; genes ilv2 and ilv6 encoding the catalytic and the regulatory subunit, respectively); Pyricularia oryzae, Pyricularia oryzae Guy11 [Du 2013]
- PF0935 (Q8U2A4) (PF0935 (Q8U2A4): gene als); Pyrococcus furiosus [Nguyen 2016]
- TM_0549 (Q9WZ19), TM_0548 (Q9WZ18) (Q9WZ19 i.e. regulatory subunit, Q9WZ18 i.e. catalytic subunit); Thermotoga maritima DSM 3109 [Eram 2015]
- TM_0549 (Q9WZ19), TM_0548 (Q9WZ18) (TM_0549 (Q9WZ19): small subunit; TM_0549 (Q9WZ19), TM_0548 (Q9WZ18): Q9WZ19 i.e. regulatory subunit, Q9WZ18 i.e. catalytic subunit); Thermotoga maritima [Eram 2015]
- TTHA1213 (Q5SJ01) (TTHA1213 (Q5SJ01): gene als); Thermus thermophilus, Thermus thermophilus HB8 / ATCC 27634 / DSM 579 [Cheng 2016]
- V5Q0Z4 (water chickweed; V5Q0Z4: water chickweed collected in summer of 2012 of the putative resistant population AH02 from a wheat field in Qiaotian, Longji, Tianchang, Anhui, China, where tribenuron and pyroxsulam fail to control water chickweed since 2011); Myosoton aquaticum [Liu 2015]
- yerE (G4WJC8) (gene yerE); Yersinia pseudotuberculosis, Yersinia pseudotuberculosis O:VI [Lehwald 2010]

Reaction and mechanism:
- 2 pyruvate = 2-acetolactate + CO2 (Breslow's mechanism); Zea mays [Roux 1996]
- 2 pyruvate = 2-acetolactate + CO2 (action model for the regulatory subunit); Saccharomyces cerevisiae [Lee 2006]
- 2 pyruvate = 2-acetolactate + CO2 (catalytic mechanism and active site structure, covalent intermediates); Saccharomyces cerevisiae [McCourt 2005]
- 2 pyruvate = 2-acetolactate + CO2 (catalytic mechanism of the catalytic subunit involving the thiamine diphopshtae cofactor, overview); Arabidopsis thaliana [Duggleby 2008]
- 2 pyruvate = 2-acetolactate + CO2 (catalytic mechanism of the catalytic subunit involving the thiamine diphosphate cofactor, overview); Gossypium hirsutum [Duggleby 2008]
- 2 pyruvate = 2-acetolactate + CO2 (catalytic mechanism of the catalytic subunit involving the thiamine diphosphtae cofactor, overview); Nicotiana tabacum, Brassica napus, Helianthus annuus [Duggleby 2008]
- 2 pyruvate = 2-acetolactate + CO2 (catalytic mechanism via thiamine diphosphate-bound intermediates, structure-activity relationship of isozyme AHAS II); Escherichia coli [Chipman 2006]
- 2 pyruvate = 2-acetolactate + CO2 (catalytic mechanism, covalent intermediates); Escherichia coli [McCourt 2005]
- 2 pyruvate = 2-acetolactate + CO2 (catalytic mechanism, detailed overview); Salmonella enterica subsp. enterica serovar Typhimurium, Saccharomyces cerevisiae, Pseudomonas aeruginosa, Escherichia coli [Gokhale 2015]
- 2 pyruvate = 2-acetolactate + CO2 (catalytic mechanism, detailed overview. An intermediate step involves the attack of the ThDP carbanion on the pyruvate to form lactyl ThDP. The second substrate (the acceptor) carbonyl is attacked by hydroxyethylthiamine diphosphate enamine to give the product-ThDP adduct, which then dissociates to form ThDP and the free product. Direct competition that exists between the acceptor substrates for the bound HE-ThDP determines the ratio of formation of the products. The product ratio depends only on the relative amounts of the acceptor substrates in wild-type enzymes and the kcat is virtually independent of the amount of the acceptors. The rate determining step of the process is the one just before product determining carboligation step from which kcat is determined, the other steps of the process have little effect on the overall rate of reaction); Mycobacterium tuberculosis [Gokhale 2015]
- 2 pyruvate = 2-acetolactate + CO2 (residue W573 is structurally important for FAD binding, the maintainance of the active site structure, and catalysis); Nicotiana tabacum [Karim 2006]
- 2 pyruvate = 2-acetolactate + CO2 (residues R141, R372, and R376 are located in the active site and are essential for cofactor binding and activity); Nicotiana tabacum [Le 2005c]
- 2 pyruvate = 2-acetolactate + CO2 (specificity of carboligation and product liberation may be cumulative if the former is not completely committed); Escherichia coli [Tittmann 2005]
- 2 pyruvate = 2-acetolactate + CO2 (structural model of enzyme); Escherichia coli [Bar-Ilan 2001]
- 2 pyruvate = 2-acetolactate + CO2 (the enzyme catalyzes the decarboxylation of bound pyruvate to form a hydroxyethyl-thiamine diphosphate anion/enamine intermediate, which normally reacts with a second molecule of an alpha-ketoacid to form an acetohydroxyacid, but can also perform several side reactions proceeding through the hydroxyethyl-thiamine diphosphate anion/enamine intermediate); Escherichia coli [Vinogradov 2006]
- 2 pyruvate = 2-acetolactate + CO2 (the reaction proceeds via the formation of a common substrate-cofactor-enzyme complex. The carbonyl addition of pyruvate to thiamine diphosphate yields a predecarboxylation intermediate followed by the elimination of carbon dioxide, resulting in the formation of a central and highly reactive intermediate, 2-hydroxyethyl-thiamine diphosphate. The carboligation between 2-hydroxyethyl-TPP and the second pyruvate molecule leads to the liberation of the reaction product, acetolactate, and the catalytic cycle is completed); Thermus thermophilus [Cheng 2016]
- 2 pyruvate = 2-acetolactate + CO2 (uni uni ping pong bi bi mechanism); Nicotiana tabacum [Lee 2002]
- 2 pyruvate = 2-acetolactate + CO2 acid-base chemical mechanism; Nicotiana tabacum [Yoon 2003a]

Natural substrates and products:
- AHAS catalyses the first step leading to all three branched-chain amino acids, in the reactions, enzyme-bound thiamine diphosphate reacts with pyruvate, releasing CO2 and forming an acetaldehyde moiety as enzyme-bound hydroxyethyl-ThDP, resonating enamine/alpha-carbanion intermediate; Salmonella enterica subsp. enterica serovar Typhimurium, Escherichia coli, Nicotiana tabacum, Arabidopsis thaliana, Brassica napus, Nitrosomonas europaea, Helianthus annuus, Thermotoga maritima, Gossypium hirsutum, Saccharomyces cerevisiae [Duggleby 2008]
- YerE might posses the ability to activate non-sugar ketones for cross-benzoin condensations, performing enzymatic aldehyde-ketone cross-benzoin condensations; Yersinia pseudotuberculosis, Yersinia pseudotuberculosis O:VI [Lehwald 2010]
- acetolactate synthase is the first common enzyme in the biosynthetic pathway of branched-chain amino acids; Oryza sativa [Okuzaki 2007]
- enzyme AlsS catalyzes the condensation of two pyruvate molecules to acetolactate with thiamine diphosphate and Mg2+ as cofactors. The enzyme also catalyzes the conversion of 2-ketoisovalerate into isobutyraldehyde, the immediate precursor of isobutanol; Bacillus subtilis, Bacillus subtilis PY79 [Sommer 2015]
- mechanism of expression regulation, overview; Escherichia coli [Vinogradov 2006]
- non-enzymatic decarboxylation of acetolactate to acetoin; Pyrococcus furiosus [Nguyen 2016]
- regulatory role of the proteins of the phosphoenolpyruvate:carbohydrate phosphotransferase system, requirement of the dephospho-form of enzyme IIANtr, encoded by gene ptsN, for derepression of Escherichia coli K-12 ilvBN expression, overview; Escherichia coli K-12 [Lee 2005]
- the enzyme can act in anabolic or in catabolic function, the first enzyme contains the conserved motif 372RFDDR376, while the latter does not, the conserved motif 372RFDDR376 is a possible determinant of the FAD-dependent and herbicide-resistant properties of tobacco, overview; Nicotiana tabacum [Le 2005b]
- the enzyme catalyzes the C-C bond cleavage of cyclohexane-1,2-dione to 6-oxohexanoate, EC 3.7.1.11, and the asymmetric benzoin condensation between benzaldehyde and pyruvate; Azoarcus sp., Azoarcus sp. 22Lin [Loschonsky 2014a]
- 2 pyruvate -> 2-acetolactate + CO2; Escherichia coli, Oryza sativa, Schoenoplectiella juncoides, Lindernia dubia, Lindernia micrantha, Lindernia procumbens, Thermotoga maritima, Klebsiella pneumoniae, Klebsiella pneumoniae KG1, Klebsiella pneumoniae KG-1, Enterococcus faecalis, Bacillus subtilis, Bacillus subtilis PY79, Mycobacterium tuberculosis, Mycobacterium tuberculosis H37Rv, Lactococcus lactis, Lactococcus lactis IL1403, Pyrococcus furiosus, Pyricularia oryzae, Pyricularia oryzae Guy11, Myosoton aquaticum, Helianthus annuus, Helianthus annuus HA89, Arabidopsis thaliana, Poa annua, Thermus thermophilus, Thermus thermophilus HB8 / ATCC 27634 / DSM 579, Zea mays, Brassica napus, Echinochloa crus-galli, Amaranthus retroflexus, Digitaria adscendens, Bacillus licheniformis, Bacillus licheniformis WX-02, Alopecurus myosuroides, Saccharomyces cerevisiae, Chenopodium quinoa, Corynebacterium glutamicum, Corynebacterium glutamicum VWB-1, Corynebacterium glutamicum IWJ001, Raphanus sativus, Descurainia sophia, Papaver rhoeas, Oryza sativa Indica Group, Anabaena azotica, Anabaena azotica FACHB-686 [Yu 2007, Kawai 2007, Uchino 2007a, Uchino 2007b, Eram 2015, Guo 2014, Lee 2013a, Sommer 2015, Gokhale 2015, Lee 2013b, Baig 2013, Baig 2014, Lee 2015, Zuljan 2014, Nguyen 2016, Du 2013, Liu 2015, Ochogavia 2014, Brosnan 2016, Cheng 2016, Yamato 2013, Huppatz 1985b, Hu 2015, Baig 2015, Wei 2017]
- 2 pyruvate -> 2-acetolactate + CO2; further papers [Huo 2018, Gardin 2015, Lv 2018, Lonhienne 2017b, Mestanza 2015, Liu 2019, Lu 2015, Garcia 2017a, Qu 2017, Li 2018, Vercellino 2018, Yang 2018, Scarabel 2015, Piao 2018, Garcia 2017b, Lonhienne 2018, Zheng 2015]
- 2 pyruvate -> 2-acetolactate + CO2 (AHAS catalyzes the first common step in the biosynthetic pathway of the branched-amino acids leucine, isoleucine, and valine); Haemophilus influenzae [Choi 2007a]
- 2 pyruvate -> 2-acetolactate + CO2 (acetohydroxyacid synthase is the enzyme that catalyses the first step in the common pathway of the biosynthesis of the branched chain amino acids, valine, leucine and isoleucine); Bacillus anthracis [Choi 2007b]
- 2 pyruvate -> 2-acetolactate + CO2 (the enzyme produces 2-acetolactate in a temperature-dependent manner); Pyrococcus furiosus [Nguyen 2016]
- 2 pyruvate => 2-acetolactate + CO2; Mycobacterium tuberculosis, Mycobacterium tuberculosis H37Rv [Baig 2013, Baig 2014]

References:
[Roux 1996] Roux, C.; Delfourne, E.; Bastide, J. Activation and inhibition of maize acetohydroxyacid synthase by thiamine analogues (1996), Plant Physiol. Biochem., 34, 293-299.
[Phalip 1995] Phalip, V.; Schmitt, P.; Divies, C. Purification and characterization of the catabolic alpha-acetolactate synthase from Leuconostoc mesenteroides subsp. cremonis (1995), Curr. Microbiol., 31, 316-321.
[Snoep 1992] Snoep, J.L.; Teixeira de Mattos, M.J.; Starrenburg, M.J.C.; Hugenholtz, J. Isolation, characterization, and physiological role of the pyruvate dehydrogenase complex and alpha-acetolactate synthase of Lactococcus lactis subsp. lactis bv. diacetylactis (1992), J. Bacteriol., 174, 4838.-4841.
[Kopecky 1999] Kopecky, J.; Janata, J.; Pospisil, S.; Felsberg, J.; Spizek, J. Mutations in two distinct regions of acetolactate synthase regulatory subunit from Streptomyces cinnamonensis result in the lack of sensitivity to end-product inhibition (1999), Biochem. Biophys. Res. Commun., 266, 162-166.
[Bar-Ilan 2001] Bar-Ilan, A.; Balan, V.; Tittmann, K.; Golbik, R.; Vyazmensky, M.; Hubner, G.; Barak, Z.; Chipman, D.M. Binding and activation of thiamin diphosphate in acetohydroxyacid synthase (2001), Biochemistry, 40, 11946-11954.
[Lee 2002] Lee, B.W.; Choi, J.D.; Yoon, M.Y. Steady-state kinetics of the recombinant acetohydroxy acid synthase from tobacco (2002), Bull. Korean Chem. Soc., 23, 765-768.
[Yoon 2003a] Yoon, M.Y.; Hwang, J.H.; Choi, M.K.; Baek, D.K.; Kim, J.; Kim, Y.T.; Choi, J.D. The active site and mechanism of action of recombinant acetohydroxy acid synthase from tobacco (2003), FEBS Lett., 555, 185-191.
[Yoon 2003b] Yoon, J.M.; Yoon, M.Y.; Kim, Y.T.; Choi, J.D. Characterization of two forms of acetolactate synthase from barley (2003), J. Biochem. Mol. Biol., 36, 456-461.
[Tittmann 2005] Tittmann, K.; Vyazmensky, M.; Hubner, G.; Barak, Z.; Chipman, D.M. The carboligation reaction of acetohydroxyacid synthase II: steady-state intermediate distributions in wild type and mutants by NMR (2005), Proc. Natl. Acad. Sci. USA, 102, 553-558.
[Lee 2006] Lee, Y.T.; Duggleby, R.G. Mutations in the regulatory subunit of yeast acetohydroxyacid synthase affect its activation by MgATP (2006), Biochem. J., 395, 331-336.
[Vinogradov 2006] Vinogradov, V.; Vyazmensky, M.; Engel, S.; Belenky, I.; Kaplun, A.; Kryukov, O.; Barak, Z.; Chipman, D.M. Acetohydroxyacid synthase isozyme I from Escherichia coli has unique catalytic and regulatory properties (2006), Biochim. Biophys. Acta, 1760, 356-363.
[Le 2005b] Le, D.T.; Choi, J. FAD-independent and herbicide-resistant mutants of tobacco acetohydroxy acid synthase (2005), Bull. Korean Chem. Soc., 26, 916-920.
[Karim 2006] Karim, M.; Shim, M.; Kim, J.; Choi, K.; Kim, J.; Choi, J.; Yoon, M. The catalytic role of the W573 in the mobile loop of recombinant acetohydroxyacid synthase from tobacco (2006), Bull. Korean Chem. Soc., 27, 549-555.
[Chipman 2006] Chipman, D.M.; Duggleby, R.G.; Tittmann, K. Mechanisms of acetohydroxyacid synthases (2006), Curr. Opin. Chem. Biol., 10, 88.
[Le 2005c] Le, D.T.; Yoon, M.Y.; Kim, Y.T.; Choi, J.D. Roles of three well-conserved arginine residues in mediating the catalytic activity of tobacco acetohydroxy acid synthase (2005), J. Biochem., 138, 35-40.
[Lee 2005] Lee, C.R.; Koo, B.M.; Cho, S.H.; Kim, Y.J.; Yoon, M.J.; Peterkofsky, A.; Seok, Y.J. Requirement of the dephospho-form of enzyme IIANtr for derepression of Escherichia coli K-12 ilvBN expression (2005), Mol. Microbiol., 58, 334-344.
[McCourt 2005] McCourt, J.A.; Duggleby, R.G. How an enzyme answers multiple-choice questions (2005), Trends Biochem. Sci., 30, 222-225.
[Atsumi 2009] Atsumi, S.; Li, Z.; Liao, J.C. Acetolactate synthase from Bacillus subtilis serves as a 2-ketoisovalerate decarboxylase for isobutanol biosynthesis in Escherichia coli (2009), Appl. Environ. Microbiol., 75, 6306-6311.
[Choi 2007a] Choi, K.J.; Noh, K.M.; Kim, D.E.; Ha, B.H.; Kim, E.E.; Yoon, M.Y. Identification of the catalytic subunit of acetohydroxyacid synthase in Haemophilus influenzae and its potent inhibitors (2007), Arch. Biochem. Biophys., 466, 24-30.
[Choi 2007b] Choi, K.; Pham, C.N.; Jung, H.; Han, S.; Choi, J.; Kim, J.; Yoon, M. Expression of acetohydroxyacid synthase from Bacillus anthracis and its potent inhibitors (2007), Bull. Korean Chem. Soc., 28, 1109-1113.
[Yu 2007] Yu, Z.; Niu, C.; Ban, S.; Wen, X.; Xi, Z. Study on structure-activity relationship of mutation-dependent herbicide resistance acetohydroxyacid synthase through 3D-QSAR and mutation (2007), Chin. Sci. Bull., 52, 1929-1941.
[Wang 2009] Wang, J.G.; Lee, P.K.; Dong, Y.H.; Pang, S.S.; Duggleby, R.G.; Li, Z.M.; Guddat, L.W. Crystal structures of two novel sulfonylurea herbicides in complex with Arabidopsis thaliana acetohydroxyacid synthase (2009), FEBS J., 276, 1282-1290.
[Wiegeshoff 2007] Wiegeshoff, F.; Marahiel, M.A. Characterization of a mutation in the acetolactate synthase of Bacillus subtilis that causes a cold-sensitive phenotype (2007), FEMS Microbiol. Lett., 272, 30-34.
[Kopecky 2008] Kopecky, J.; Kyselkova, M.; Sigutova, L.; Pospisil, S.; Felsberg, J.; Spizek, J.; Janata, J. Deregulation of acetohydroxy-acid synthase: Loss of allosteric inhibition conferred by mutations in the catalytic subunit (2008), Folia Microbiol. (Praha), 53, 467-471.
[Sohn 2008] Sohn, H.; Lee, K.S.; Ko, Y.K.; Ryu, J.W.; Woo, J.C.; Koo, D.W.; Shin, S.J.; Ahn, S.J.; Shin, A.R.; Song, C.H.; Jo, E.K.; Park, J.K.; Kim, H.J. In vitro and ex vivo activity of new derivatives of acetohydroxyacid synthase inhibitors against Mycobacterium tuberculosis and non-tuberculous mycobacteria (2008), Int. J. Antimicrob. Agents, 31, 567-571.
[He 2007] He, Y.Z.; Li, Y.X.; Zhu, X.L.; Xi, Z.; Niu, C.; Wan, J.; Zhang, L.; Yang, G.F. Rational design based on bioactive conformation analysis of pyrimidinylbenzoates as acetohydroxyacid synthase inhibitors by integrating molecular docking, CoMFA, CoMSIA, and DFT calculations (2007), J. Chem. Inf. Model., 47, 2335-2344.
[Kawai 2007] Kawai, K.; Kaku, K.; Izawa, N.; Shimizu, T.; Fukuda, A.; Tanaka, Y. A novel mutant acetolactate synthase gene from rice cells, which confers resistance to ALS-inhibiting herbicides (2007), J. Pestic. Sci., 32, 89-98.
[Okuzaki 2007] Okuzaki, A.; Shimizu, T.; Kaku, K.; Kawai, K.; Toriyama, K. A novel mutated acetolactate synthase gene conferring specific resistance to pyrimidinyl carboxy herbicides in rice (2007), Plant Mol. Biol., 64, 219-224.
[Duggleby 2008] Duggleby, R.G.; McCourt, J.A.; Guddat, L.W. Structure and mechanism of inhibition of plant acetohydroxyacid synthase (2008), Plant Physiol. Biochem., 46, 309-324.
[Shimizu 2008] Shimizu, M.; Goto, M.; Hanai, M.; Shimizu, T.; Izawa, N.; Kanamoto, H.; Tomizawa, K.; Yokota, A.; Kobayashi, H. Selectable tolerance to herbicides by mutated acetolactate synthase genes integrated into the chloroplast genome of tobacco (2008), Plant Physiol., 147, 1976-1983.
[Uchino 2007a] Uchino, A.; Watanabe, H. Effects of pyruvate and sucrose on acetolactate synthase activity in Lindernia species and Schoenoplectus juncoides in an in vivo assay (2007), Weed Biol. Manag., 7, 184-187.
[Uchino 2007b] Uchino, A.; Ogata, S.; Kohara, H.; Yoshida, S.; Yoshioka, T.; Watanabe, H. Molecular basis of diverse responses to acetolactate synthase-inhibiting herbicides in sulfonylurea-resistant biotypes of Schoenoplectus juncoides (2007), Weed Biol. Manag., 7, 89-96.
[Uchino 2008] Uchino, A.; Ogata, S.; Kohara, H.; Yoshida, S.; Yoshioka, T.; Watanabe, H. Molecular basis of diverse responses to acetolactate synthase-inhibiting herbicides in sulfonylurea-resistant biotypes of Schoenoplectus juncoides (2008), Weed Biol. Manag., 8, 146.
[Kaloumenos 2009] Kaloumenos, N.; Dordas, C.; Diamantidis, G.; Eleftherohorinos, I. Multiple Pro197 substitutions in the acetolactate synthase of corn poppy (Papaver rhoeas) confer resistance to tribenuron (2009), Weed Sci., 57, 362-368.
[Krause 2010] Krause, F.S.; Blombach, B.; Eikmanns, B.J. Metabolic engineering of Corynebacterium glutamicum for 2-ketoisovalerate production (2010), Appl. Environ. Microbiol., 76, 8053-8061.
[Kyselkova 2010] Kyselkova, M.; Janata, J.; Sagova-Mareckova, M.; Kopecky, J. Subunit-subunit interactions are weakened in mutant forms of acetohydroxy acid synthase insensitive to valine inhibition (2010), Arch. Microbiol., 192, 195-200.
[Lang 2011] Lang, Z.F.; Shen, J.J.; Cai, S.; Zhang, J.; He, J.; Li, S.P. Expression, characterization, and site-directed mutation of a multiple herbicide-resistant acetohydroxyacid synthase (rAHAS) from Pseudomonas sp. Lm10 (2011), Curr. Microbiol., 63, 145-150.
[Choi 2010] Choi, J.; Gedi, V.; Pham, C.; Ryu, K.; Lee, H.; Kim, G.; Yoon, M. Site-directed mutagenesis of catalytic and regulatory subunits of Mycobacterium tuberculosis acetohydroxyacid synthase (2010), Enzyme Microb. Technol., 46, 304-308.
[Singh 2011] Singh, V.; Chandra, D.; Srivastava, B.S.; Srivastava, R. Biochemical and transcription analysis of acetohydroxyacid synthase isoforms in Mycobacterium tuberculosis identifies these enzymes as potential targets for drug development (2011), Microbiology, 157, 29-37.
[Lehwald 2010] Lehwald, P.; Richter, M.; Roehr, C.; Liu, H.; Mueller, M. Asymmetric intermolecular crossed aldehyde-ketone condensation through enzymatic carboligation reaction (2010), Angew. Chem. Int. Ed. Engl., 49, 2389-2392.
[Loschonsky 2014a] Loschonsky, S.; Wacker, T.; Waltzer, S.; Giovannini, P.P.; McLeish, M.J.; Andrade, S.L.; Mueller, M. Extended reaction scope of thiamine diphosphate dependent cyclohexane-1,2-dione hydrolase: from C-C bond cleavage to C-C bond ligation (2014), Angew. Chem. Int. Ed. Engl., 53, 14402-14406.
[Eram 2015] Eram, M.; Sarafuddin, B.; Gong, F.; Ma, K. Characterization of acetohydroxyacid synthase from the hyperthermophilic bacterium (2015), Biochem. Biophys. Rep., 4, 89-97.
[Guo 2014] Guo, X.W.; Zhang, Y.H.; Cao, C.H.; Shen, T.; Wu, M.Y.; Chen, Y.F.; Zhang, C.Y.; Xiao, D.G. Enhanced production of 2,3-butanediol by overexpressing acetolactate synthase and acetoin reductase in Klebsiella pneumoniae (2014), Biotechnol. Appl. Biochem., 61, 707-715.
[Lee 2013a] Lee, M.; Lee, S.; Cho, J.; Ryu, S.; Koo, B.; Yoon, M. Role of a highly conserved and catalytically important glutamate-49 in the Enterococcus faecalis acetolactate synthase (2013), Bull. Korean Chem. Soc., 34, 669-672.
[Sommer 2015] Sommer, B.; von Moeller, H.; Haack, M.; Qoura, F.; Langner, C.; Bourenkov, G.; Garbe, D.; Loll, B.; Brueck, T. Detailed structure-function correlations of Bacillus subtilis acetolactate synthase (2015), ChemBioChem, 16, 110-118.
[Gokhale 2015] Gokhale, K.; Tilak, B. Mechanisms of bacterial acetohydroxyacid synthase (AHAS) and specific inhibitors of Mycobacterium tuberculosis AHAS as potential drug candidates against tuberculosis (2015), Curr. Drug Targets, 16, 689-699.
[Lee 2013b] Lee, S.; Kim, J.; La, I.; Kim, S.; Yoon, M. Characterization of recombinant FAD-independent catabolic acetolactate synthase from Enterococcus faecalis V583 (2013), Enzyme Microb. Technol., 52, 54-59.
[Baig 2013] Baig, I.A.; Gedi, V.; Lee, S.C.; Koh, S.H.; Yoon, M.Y. Role of a highly conserved proline-126 in ThDP binding of Mycobacterium tuberculosis acetohydroxyacid synthase (2013), Enzyme Microb. Technol., 53, 243-249.
[Baig 2014] Baig, I.A.; Moon, J.Y.; Kim, M.S.; Koo, B.S.; Yoon, M.Y. Structural and functional significance of the highly-conserved residues in Mycobacterium tuberculosis acetohydroxyacid synthase (2014), Enzyme Microb. Technol., 58-59, 52-59.
[Lee 2015] Lee, S.C.; Jung, I.P.; Baig, I.A.; Chien, P.N.; La, I.J.; Yoon, M.Y. Mutational analysis of critical residues of FAD-independent catabolic acetolactate synthase from Enterococcus faecalis V583 (2015), Int. J. Biol. Macromol., 72, 104-109.
[Zuljan 2014] Zuljan, F.A.; Repizo, G.D.; Alarcon, S.H.; Magni, C. alpha-Acetolactate synthase of Lactococcus lactis contributes to pH homeostasis in acid stress conditions (2014), Int. J. Food Microbiol., 188, 99-107.
[Nguyen 2016] Nguyen, D.; Lipscomb, G.; Schut, G.; Vaccaro, B.; Basen, M.; Kelly, R.; Adams, M. Temperature-dependent acetoin production by Pyrococcus furiosus is catalyzed by a biosynthetic acetolactate synthase and its deletion improves ethanol production (2016), Metab. Eng., 34, 71-79.
[Du 2013] Du, Y.; Zhang, H.; Hong, L.; Wang, J.; Zheng, X.; Zhang, Z. Acetolactate synthases MoIlv2 and MoIlv6 are required for infection-related morphogenesis in Magnaporthe oryzae (2013), Mol. Plant Pathol., 14, 870-884.
[Liu 2015] Liu, W.; Yuan, G.; Du, L.; Guo, W.; Li, L.; Bi, Y.; Wang, J. A novel Pro197Glu substitution in acetolactate synthase (ALS) confers broad-spectrum resistance across ALS inhibitors (2015), Pestic. Biochem. Physiol., 117, 31-38.
[Ochogavia 2014] Ochogavia, A.C.; Breccia, G.; Vega, T.; Felitti, S.A.; Picardi, L.A.; Nestares, G. Acetohydroxyacid synthase activity and transcripts profiling reveal tissue-specific regulation of ahas genes in sunflower (2014), Plant Sci., 224, 144-150.
[Brosnan 2016] Brosnan, J.T.; Vargas, J.J.; Breeden, G.K.; Grier, L.; Aponte, R.A.; Tresch, S.; Laforest, M. A new amino acid substitution (Ala-205-Phe) in acetolactate synthase (ALS) confers broad spectrum resistance to ALS-inhibiting herbicides (2016), Planta, 243, 149-159.
[Cheng 2016] Cheng, M.; Yoshiyasu, H.; Okano, K.; Ohtake, H.; Honda, K. Redirection of the reaction specificity of a thermophilic acetolactate synthase toward acetaldehyde formation (2016), PLoS ONE, 11, e0146146.
[Yamato 2013] Yamato, S.; Sada, Y.; Ikeda, H. Characterization of acetolactate synthase from sulfonylurea herbicide-resistant Schoenoplectus juncoides (2013), Weed Biol. Manag., 13, 104-113.
[Lee 2012] Lee, W.; Seo, S.; Bae, Y.; Nan, H.; Jin, Y.; Seo, J. Isobutanol production in engineered Saccharomyces cerevisiae by overexpression of 2-ketoisovalerate decarboxylase and valine biosynthetic enzymes (2012), Bioprocess Biosyst. Eng., 35, 1467-1475.
[Porat 2004] Porat, I.; Vinogradov, M.; Vyazmensky, M.; Lu, C.D.; Chipman, D.M.; Abdelal, A.T.; Barak, Z. Cloning and characterization of acetohydroxyacid synthase from Bacillus stearothermophilus (2004), J. Bacteriol., 186, 570-574.
[Akyol 2015] Akyol, I.; Ozcelik, F.G.; Karakas-Sen, A.; Ozkose, E.; Gezginc, Y.; Ekinci, M.S. Cloning and overexpression of the als, pflA, and adhB genes in Streptococcus thermophilus and their effects on metabolite formation (2015), Mol. Biotechnol., 57, 923-930.
[Huppatz 1985b] Huppatz, J.L.; Casida, J.E. Acetohydroxyacid synthase inhibitors N-phthalyl-L-valine anilide and related compounds (1985), Z. Naturforsch. C, 40, 652-656 .
[Hu 2015] Hu, M.; Pu, H.; Long, W.; Gao, J.; Qi, C.; Zhang, J.; Chen, S. Enzymatic characteristics of acetolactate synthase mutant S638N in Brassica napus and its resistance to ALS inhibitor herbicides (2015), Acta Agron. Sin., 41, 1353-1360 .
[Baig 2015] Baig, I.A.; Moon, J.Y.; Lee, S.C.; Ryoo, S.W.; Yoon, M.Y. Development of ssDNA aptamers as potent inhibitors of Mycobacterium tuberculosis acetohydroxyacid synthase (2015), Biochim. Biophys. Acta, 1854, 1338-1350 .
[Wei 2017] Wei, W.; Zhou, S.; Cheng, D.; Li, Y.; Liu, J.; Xie, Y.; Li, Y.; Li, Z. Design, synthesis and herbicidal activity study of aryl 2,6-disubstituted sulfonylureas as potent acetohydroxyacid synthase inhibitors (2017), Bioorg. Med. Chem. Lett., 27, 3365-3369 .
[Huo 2018] Huo, Y.; Zhan, Y.; Wang, Q.; Li, S.; Yang, S.; Nomura, C.T.; Wang, C.; Chen, S. Acetolactate synthase (AlsS) in Bacillus licheniformis WX-02 enzymatic properties and efficient functions for acetoin/butanediol and L-valine biosynthesis (2018), Bioprocess Biosyst. Eng., 41, 87-96 .
[Gardin 2015] Gardin, J.A.; Gouzy, J.; Carrere, S.; Delye, C. ALOMYbase, a resource to investigate non-target-site-based resistance to herbicides inhibiting acetolactate-synthase (ALS) in the major grass weed Alopecurus myosuroides (black-grass) (2015), BMC Genomics, 16, 590 .
[Lv 2018] Lv, X.H.; Ren, Z.L.; Liu, H.; Li, H.D.; Li, Q.S.; Wang, L.; Zhang, L.S.; Yao, X.K.; Cao, H.Q. Design, synthesis and biological evaluation of novel pyrazole sulfonamide derivatives as potential AHAS inhibitors (2018), Chem. Pharm. Bull., 66, 358-362 .
[Lonhienne 2017b] Lonhienne, T.; Garcia, M.; Noble, C.; Harmer, J.; Fraser, J.; Williams, C.; Guddat, L. High resolution crystal structures of the acetohydroxyacid synthase-pyruvate complex provide new insights into its catalytic mechanism (2017), ChemistrySelect, 2, 11981-11988 .
[Mestanza 2015] Mestanza, C.; Riegel, R.; Silva, H.; Vasquez, S. Characterization of the acetohydroxyacid synthase multigene family in the tetraploide plant Chenopodium quinoa (2015), Electron. J. Biotechnol., 18, 393-398 .
[Liu 2019] Liu, Y.; Wang, X.; Zhan, J.; Hu, J. The 138th residue of acetohydroxyacid synthase in Corynebacterium glutamicum is important for the substrate binding specificity (2019), Enzyme Microb. Technol., 129, 109357 .
[Lu 2015] Lu, W.; Baig, I.A.; Sun, H.J.; Cui, C.J.; Guo, R.; Jung, I.P.; Wang, D.; Dong, M.; Yoon, M.Y.; Wang, J.G. Synthesis, crystal structure and biological evaluation of substituted quinazolinone benzoates as novel antituberculosis agents targeting acetohydroxyacid synthase (2015), Eur. J. Med. Chem., 94, 298-305 .
[Garcia 2017a] Garcia, M.D.; Wang, J.G.; Lonhienne, T.; Guddat, L.W. Crystal structure of plant acetohydroxyacid synthase, the target for several commercial herbicides (2017), FEBS J., 284, 2037-2051 .
[Qu 2017] Qu, R.Y.; Yang, J.F.; Devendar, P.; Kang, W.M.; Liu, Y.C.; Chen, Q.; Niu, C.W.; Xi, Z.; Yang, G.F. Discovery of New 2-[(4,6-Dimethoxy-1,3,5-triazin-2-yl)oxy]-6-(substituted phenoxy)benzoic acids as flexible inhibitors of Arabidopsis thaliana acetohydroxyacid synthase and its P197L Mutant (2017), J. Agric. Food Chem., 65, 11170-11178 .
[Li 2018] Li, K.J.; Qu, R.Y.; Liu, Y.C.; Yang, J.F.; Devendar, P.; Chen, Q.; Niu, C.W.; Xi, Z.; Yang, G.F. Design, synthesis, and herbicidal activity of pyrimidine-biphenyl hybrids as novel acetohydroxyacid synthase inhibitors (2018), J. Agric. Food Chem., 66, 3773-3782 .
[Vercellino 2018] Vercellino, R.B.; Pandolfo, C.E.; Breccia, G.; Cantamutto, M.; Presotto, A. AHAS Trp574Leu substitution in Raphanus sativus L. screening, enzyme activity and fitness cost (2018), Pest Manag. Sci., 74, 1600-1607 .
[Yang 2018] Yang, Q.; Deng, W.; Wang, S.; Liu, H.; Li, X.; Zheng, M. Effects of resistance mutations of Pro197, Asp376 and Trp574 on the characteristics of acetohydroxyacid synthase (AHAS) isozymes (2018), Pest Manag. Sci., 74, 1870-1879 .
[Scarabel 2015] Scarabel, L.; Pernin, F.; Delye, C. Occurrence, genetic control and evolution of non-target-site based resistance to herbicides inhibiting acetolactate synthase (ALS) in the dicot weed Papaver rhoeas (2015), Plant Sci., 238, 158-169 .
[Piao 2018] Piao, Z.; Wang, W.; Wei, Y.; Zonta, F.; Wan, C.; Bai, J.; Wu, S.; Wang, X.; Fang, J. Characterization of an acetohydroxy acid synthase mutant conferring tolerance to imidazolinone herbicides in rice (Oryza sativa) (2018), Planta, 247, 693-703 .
[Garcia 2017b] Garcia, M.D.; Nouwens, A.; Lonhienne, T.G.; Guddat, L.W. Comprehensive understanding of acetohydroxyacid synthase inhibition by different herbicide families (2017), Proc. Natl. Acad. Sci. USA, 114, E1091-E1100 .
[Lonhienne 2018] Lonhienne, T.; Garcia, M.D.; Pierens, G.; Mobli, M.; Nouwens, A.; Guddat, L.W. Structural insights into the mechanism of inhibition of AHAS by herbicides (2018), Proc. Natl. Acad. Sci. USA, 115, E1945-E1954 .
[Zheng 2015] Zheng, P.; Sun, X.; Guo, L.; Shen, J. Cloning, expression, and characterization of an acetolactate synthase (ALS) gene from Anabaena azotica (2015), Process Biochem., 50, 1349-1356 .
[Buffon 2020] Buffon, G.; Lamb, T.I.; Lopes, M.C.B.; Sperotto, R.A.; Timmers, L.F.S.M. Push it to the limit Identification of novel amino acid changes on the acetolactate synthase enzyme of rice that putatively confer high level of tolerance to different imidazolinones (2020), Front. Bioeng. Biotechnol., 8, 73.
[Fang 2020] Fang, J.; Wan, C.; Wang, W.; Ma, L.; Wang, X.; Cheng, C.; Zhou, J.; Qiao, Y.; Wang, X. Engineering herbicide-tolerance rice expressing an acetohydroxyacid synthase with a single amino acid deletion (2020), Int. J. Mol. Sci., 21, 1265.